Functional analyses of clustered genes in Scaffold38
Genomic evidence for convergent evolution of gene clusters for momilactone biosynthesis in land plants. Lingfeng Mao, et al. Proc Natl Acad Sci U S A. 2020 Jun 2;117(22):12472-12480. PMC7275736, F3

Functional analyses of clustered genes in Scaffold38. (A) The products and corresponding genes involved are indicated in the putative biosynthetic pathway of momilactones in C. plumiforme. Hypothetical intermediates are also shown in parentheses. (B, Upper) Momilactone A [6] converted from the substrate 3β-hydroxy-9βH-pimara-7,15-dien-19,6β-olide [5] by His-CpMAS protein is analyzed by LC-MS/MS. (Top) His-CpMAS products; (Middle) negative control without enzyme; (Bottom) authentic standards. (B, Lower) Product ion spectra of authentic momilactone A [6] and His-CpMAS product. (C) Mass chromatogram (scanned on m/z 316) of the reaction product (methyl ester derivative) obtained using GC-MS after incubation of syn-pimaradiene [2] with CpCYP970A14 (unigene16484), and OsCYP99A3. The mass spectra of the peaks on GC at 7.65 min are shown (Right). (D) Mass chromatogram (scanned on m/z 288) of the reaction product obtained using GC-MS after incubation of syn-pimaradiene [2] with CpCYP964A1 (Unigene12783). The mass spectra of the peaks on GC are shown (Right). (E) GC-MS mass chromatogram (scanned on m/z 272) of 9β-pimara-7,15-diene [2] produced by N. benthamiana in planta reaction. The mass spectra of the peaks on GC at 7.65 min are shown (Right). (F) Mass chromatograms and spectra of the reaction products from N. benthamiana leaves coexpressed CpDTC1/HpDTC1, CpCYP970A14, and CpCYP964A1. (G) LC-MS/MS analysis of the reaction products from N. benthamiana leaves coexpressed CpDTC1/HpDTC1, CpCYP970A14, and CpCYP964A1. The product ion spectra of the peak2 and authentic 3OH-pimaradienolide [5] are shown (Right). (H) Enhanced production of momilactone A in the N. benthamiana leaves coexpressed CpDTC1/HpDTC1, CpCYP970A14, CpCYP964A1 with or without CpMAS. The relative amount of momilactone A to 3OH-pimaradienolide are shown. The data represent the mean ± SE of three biological replicates of independently agroinfiltrated N. benthamiana leaves.
